Pathway figure: Intracellular cycling of MUC1MUC1 is phosphorylated by EGFR and other receptor tyrosine kinases
Paper: Mucins in Gastric Cancer – An Update. Doron Boltin, et al. J Gastrointest Dig Syst. ;3(123):15519-15519. PMC3784667, Figure 2
Possible Homo sapiens genes, matched automatically to the figure's text: EGFR, MUC1, SRC

Caption: Intracellular cycling of MUC1MUC1 is phosphorylated by EGFR and other receptor tyrosine kinases. Under normal conditions, the cytoplasmic tail of MUC1 cycles from the cell membrane to endosomes and then back to the cell membrane. When overexpressed, MUC1 activates the wnt-β-catenin pathway. MUC1 competes with E-cadherin for binding to β-catenin. CagA and PKC-δ promote MUC1 binding to β-catenin, whereas GSK3β blocks MUC1 binding to β-catenin leading to β-catenin degradation. Persistence of the MUC1-β-catenin complex facilitates cycling to the nucleus where MUC1-β-catenin binds TCF7L2 on the cyclin-D1 promoter, coactivates cyclin-D1 and interacts with other transcription factors such as STAT1/3, NF κB RelA, and ERα. Transport of MUC1 to the mitochondria leads to inhibition of apoptosis.
